Reaction: NADH + H+ + 2-Deoxy-D-glucose <-> NAD+ + 2-Deoxy-D-sorbitol (SABIO-RK)

Candida intermedia: aldehyde reductase (EC 1.1.1.21). Source: Multiple forms of xylose reductase in Candida intermedia: comparison of their functional properties using quantitative structure-activity relationships, steady-state kinetic analysis, and pH studies (PMID 14690376).
  H+ + 2-Deoxy-D-glucose + NADH => 2-Deoxy-D-sorbitol + NAD+; concentration(NADH) 0.00022 M, kcat/Km(2-Deoxy-D-glucose) 3.6e+04 M^-1 s^-1